# phosphoglycolate phosphatase
EC 3.1.3.18
Class: Hydrolases > Acting on ester bonds > Phosphoric-monoester hydrolases
Systematic name: 2-phosphoglycolate phosphohydrolase
Also called: phosphoglycolate hydrolase; 2-phosphoglycolate phosphatase; P-glycolate phosphatase; phosphoglycollate phosphatase

Reaction:
* 2-phosphoglycolate + H2O = glycolate + phosphate

Reactions in KEGG:
* 2-Phosphoglycolate + H2O <=> Glycolate + Orthophosphate (R01334)

Substrates:
* 2-phosphoglycolate; H2O

Products:
* glycolate; phosphate

Pathways:
* Glyoxylate and dicarboxylate metabolism (map00630)
* Metabolic pathways (map01100)
* Biosynthesis of secondary metabolites (map01110)

Orthologs:
* phosphoglycolate phosphatase (K28203)
* phosphoglycolate phosphatase (gph, K01091): human PGP; E. coli gph
* phosphoglycolate phosphatase (PGP, PGLP, K19269): human PGP; Arabidopsis PGLP1, AT5G36790, PGLP2
* phosphoglycolate phosphatase (pgp, K22223)

History:
* EC 3.1.3.18 created 1965

References:
* Christeller JT and Tolbert NE. Phosphoglycolate phosphatase. Purification and properties. J Biol Chem 253:1780-5 (1978) PMID:204630
